3-Oxosteroids (cpd22049) in ModelSEED biochemistry

formula C19H29OR, charge 0; SMILES *C1CCC2C3CCC4CC(=O)CCC4(C)C3CCC12C

Synonyms: 3-oxo steroids; a 3-oxo-sterol; a 3-oxosteroid; a sterone

MetaCyc 3-Oxosteroids; ChEBI 47788

Formed in:
- NAD-P-OR-NOP + 3beta-hydroxy-4alpha-carboxy-sterols <=> CO2 + 3-Oxosteroids + NADH-P-OR-NOP (rxn43013)
- NAD-P-OR-NOP + 3-alpha-Hydroxysteroids <=> H+ + 3-Oxosteroids + NADH-P-OR-NOP (rxn43853, EC 1.1.1.357, 1.1.1.50)
- NADP + 3-Beta-Hydroxysterols <=> NADPH + H+ + 3-Oxosteroids (rxn45391)
- NADP + 3beta-hydroxy-4alpha-carboxy-sterols <=> NADPH + CO2 + 3-Oxosteroids (rxn50313)
- NAD + 3beta-hydroxy-4alpha-carboxy-sterols <=> NADH + CO2 + 3-Oxosteroids (rxn50314)
- NAD + 3-alpha-Hydroxysteroids <=> NADH + H+ + 3-Oxosteroids (rxn50315)
- NADP + 3-alpha-Hydroxysteroids <=> NADPH + H+ + 3-Oxosteroids (rxn50316)
Consumed in:
- 3-Oxosteroids + Acceptor <=> 3-Oxo-Delta-1-Steroids + Donor-H2 (rxn17772, EC 1.3.99.4)
- 3-Oxosteroids + Sulfur-Acceptors <=> 2 H+ + 3-Oxo-Delta-1-Steroids + Donor-H2 (rxn48825)